Non-invasive prognostic protein biomarker signatures associated with colorectal cancer
Non-invasive prognostic protein biomarker signatures associated with colorectal cancer. Silvia Surinova, et al. EMBO Mol Med. 2015 Sep;7(9):1153-1165. PMC4568949, F5

Proteins from the biomarker signatures, including the diagnostic signature from Surinova et al (), were associated and interlinked by the proteins they have in common. Protein nodes shaded in green were previously associated with cancer and the ones with a highlighted border with CRC according to Ingenuity Pathway Analysis. Protein annotation with gene ontology (GO) biological process terms. GO terms were summarized in four categories and connected to the respective proteins with a line. Additional terms of proteins belonging to the four main categories are labeled next to the respective proteins or with an asterisk in the case of the complement activation process.

Text mining of the figure suggests these Homo sapiens genes: PIGR, CD4, MRC2, HLA-A, CFH, FN1, CADM1, CP, LRG1, VTN, FGG, F5
